AEBP1 (AE binding protein 1)
Homo sapiens, CollecTRI

Content: signed transcription factor to target gene interactions collected from curated and text-mined resources

Repressed targets (1):
- FABP4 (fatty acid binding protein 4): ExTRI, GOA; PMID 15654748, 16538615

Targets with no sign in the literature, counted as activated by default (4):
- APOE (apolipoprotein E): ExTRI; PMID 16461908
- CD36 (CD36 molecule (CD36 blood group)): ExTRI; PMID 16461908
- TFAP2A (transcription factor AP-2 alpha): ExTRI; PMID 16538615
- TNF (tumor necrosis factor): ExTRI; PMID 16461908
